SBML model, repository popellab/SPQSP_PDAC: Immune Oncology Model (part 6 of 6)

mw4a3e4a89_2194_4bdb_bc96_a892da56df75 (k_CD8_act) = 23 1/day; mw1774acc1_d71d_4443_99aa_e9e20f10a829 (k_CD8_pro) = 1 1/day; mw87ad7839_723b_47c3_ad7d_9387a4c56900 (k_CD8_T_pro) = 0.05 1/day; mwaa9cd5ad_dcb2_40a2_901e_9d3fe1e485bb (rho_CD8_max) = 1e+07 cell/milliliter; mw08d9019d_f634_485b_87ea_1f80497b0a50 (k_T_activation_per_APC) = 1e-06 1/(day*cell); mw8c1dd3ea_d662_463c_add0_f9c45df6d75e (n_T_expansion_burst) = 800; mw3ef1cdf4_936e_41d0_9dcf_82a3cded97cd (k_CD8_death) = 0.1 1/day; mw2a6775a6_cec7_4a14_9476_605300525512 (q_CD8_P_in) = 2.436 1/minute; mw8ffbf27d_b687_4761_9fd2_32415142c8d7 (q_CD8_P_out) = 24 1/day; mw694735a9_b760_47ed_afeb_9873c07c0f75 (q_CD8_T_in) = 5.8e-05 1/(centimeter^3*minute); mwaf31d837_51c3_48cd_a72a_0c695bafa0f3 (q_nCD8_P_in) = 0.1764 1/minute; mw5f91d3d5_99d3_4a93_beda_f40d824bb175 (q_nCD8_P_out) = 5.1 1/day
mw43a6827d_6899_41d8_8462_5e2aa72f7d60 (Q_nCD8_thym) = 3e+06 cell/day; mw78e22567_28f2_486b_9d99_26678446186b (k_nCD8_pro) = 3.2e+08 cell/day; mwf4c79010_bb79_4107_b75f_d4a4d844103a (K_nCD8_pro) = 1e+09 cell; mw99bc53ec_f3f8_45e6_8b6c_f70f3accf38e (k_nCD8_death) = 0.002 1/day; mw9145e799_e575_470b_9ac0_90a84aede930 (k_C_CD8_exh) = 0.1 1/day; mw21eba214_e7c6_4957_b114_29c93e92e04f (k_C_CD8) = 2.2 1/day; mw13208b0f_7b67_4528_a050_a2224be6a37d (k_stiff_CD8_exh) = 0.02 1/day; mw5dcaea21_6dec_4be4_b306_25cd3207a668 (k_CD8_basal_exh) = 0.05 1/day; mw94f29521_e113_493f_a4a8_47042b12ec87 (K_C_exh) = 1e+08 cell; mwf07c523e_da83_4403_921e_18aa3cdbd149 (k_CD8_exh_death) = 0.15 1/day; mwc11301aa_ea5f_45dc_a3f7_7ec3a31c3392 (K_T_C) = 1.2; mw96692ebb_ddaa_448f_b413_a3534130103c (R50_Treg) = 0.31
mw44401d70_3987_40ab_b8ed_127cc13aafd2 (v_T_search_volume) = 1e-06 millimeter^3/day; mwb6b95c45_7ec4_4d82_a310_8ef21799c7e7 (p_T_kill_per_contact) = 0.45; mwb0cf51e5_59e5_48ed_ad0e_3d782b659182 (k_APC_mat_cDC1) = 2 1/day; mwb3dafa91_6545_448d_a16f_a4df85ef54e8 (k_APC_mat_cDC2) = 1.5 1/day; mw1bd87f9b_ef55_418c_bd66_20feecebd984 (k_APC_mig) = 4 1/day; mw9cc6e0b7_f627_4cb2_8eb1_58645729d98e (k_APC_death) = 0.15 1/day; mw375eb9f3_7db2_4a53_aa78_b5a19023e844 (k_mAPC_death) = 0.3 1/day; mw70542b05_dd91_4511_8dd8_3d0ebe22cca6 (cDC1_recruit_target_T) = 50000 cell/milliliter; mwae5fb23e_66db_4d69_a99a_926bc725f02a (cDC2_recruit_target_T) = 200000 cell/milliliter; mw5dd47f2f_37c4_49cc_a39d_86f3a3159999 (APC0_cDC1_LN) = 240000 cell/milliliter; mwa4453f36_dce2_4e84_b6a7_93b5dcf72eaa (APC0_cDC2_LN) = 960000 cell/milliliter; mwc8e29016_8c1a_4208_9f87_0e1bae349dee (n_sites_APC) = 10
mwdef42fc3_aa60_4ef6_b774_7407025092db (DAMP_50) = 10000 cell/day; mw2eb37b75_f61e_4613_aefb_1693ba0d3a6e (TGFb_50_APC) = 0.07 nanomolarity; mwa2778bd8_a2aa_4fef_b633_488aa3c98f07 (kin) = 14.4 1/day; mw39e7877c_4a3e_4274_9ced_be1d75db78df (kout) = 28.8 1/day; mwb6879df1_a046_4317_9fb6_d17127969a83 (k_P0_up) = 14.4 1/day/cell; mw7fafa2fe_369c_499d_ac58_1c32aadcd722 (k_xP0_deg) = 2 1/day; mw9f17bf5b_37ec_4fee_9288_4a95433a78b2 (k_P0_deg) = 17.28 1/day; mw65ee07d5_9e89_493f_a103_510076afc8fc (k_p0_deg) = 144 1/day; mwf44d714c_88aa_4ed5_aed6_39448ccbd578 (k_P0_on) = 144000 1/day/molarity; mwe2270408_9bee_4e57_8fc7_1cf6688db447 (k_P0_d1) = 1e-07 molarity; mw041cffe6_5a0e_4ffb_b2e1_769288c30745 (p0_50) = 2.6455e-05 molecule/micrometer^2; mwe5a57e6f_ce84_4d83_9ae4_b07102bacab8 (P0_C1) = 5.4e-13 mole/cell
mw36b7ad27_59e9_4464_ba92_28027e8d5879 (A_syn) = 37.8 micrometer^2; mw7892af8c_9e58_470c_ba78_d7fa86ff0dc7 (A_Tcell) = 151.31 micrometer^2; mwdae4b078_3940_4ae3_90ee_d2e8da02e2e5 (A_cell) = 907.92 micrometer^2; mwbb4db434_f442_4262_8ca1_0bf6e56d26ec (A_APC) = 900 micrometer^2; mwb65c3dbf_f717_4a82_8b4d_9d9cb3610d38 (k_M1p0_TCR_on) = 1 1/(second*molecule/micrometer^2); mwb45885d9_9bb6_492f_bb78_86eeaa99b3a7 (k_M1p0_TCR_off) = 1 1/second; mw4806ad3e_baad_47f9_a4e0_c07d204d2b74 (k_M1p0_TCR_p) = 1 1/second; mw47fc57f9_762f_4f1c_82d4_ac8e4bbf9401 (phi_M1p0_TCR) = 0.09 1/second; mw0179253a_f540_42ab_91aa_caa907c4f9b8 (N_M1p0_TCR) = 10; mwdc6c6b1a_6dd9_4c85_9925_d9688fca04de (TCR_p0_tot) = 103.813 molecule/micrometer^2; mw6c3785c4_b573_4833_a9c2_878a4548eee4 (k_P1_up) = 14.4 1/day/cell; mwd6dfdda5_195d_4534_9a0c_0e15d63ec1ab (k_xP1_deg) = 2 1/day
mw260d4eea_48c3_4c67_a590_24f78344ab14 (k_P1_deg) = 17.28 1/day; mwc8d17fc5_3217_4ee2_9fa0_80fcc262a890 (k_p1_deg) = 144 1/day; mw95d3176c_7529_40ec_9001_fe3ed978db3f (k_P1_on) = 144000 1/day/molarity; mw2d9d11f7_d51f_46a5_a65b_cdd5de03219a (k_P1_d1) = 1e-08 molarity; mw23807027_ec25_43e5_bf7f_6fc3efabd4d3 (p1_50) = 2.6455e-05 molecule/micrometer^2; mw74e0028b_7b18_4281_b6cb_dab7b9c66b44 (P1_C1) = 5.4e-13 mole/cell; mw749198a1_896f_478f_9732_ce9f96854d19 (k_M1p1_TCR_on) = 1 1/(second*molecule/micrometer^2); mw56834581_a9f9_4e32_9e79_5d0dcb5b8664 (k_M1p1_TCR_off) = 1 1/second; mw582c65e0_7429_431c_a67e_b62bf9a53a13 (k_M1p1_TCR_p) = 1 1/second; mwebb3333d_0277_4fb8_8a70_55b1810a0b6a (phi_M1p1_TCR) = 0.09 1/second; mw9df049cd_8bb6_4017_b558_44b17cdf4405 (N_M1p1_TCR) = 10; mw1c42fd2b_340c_4393_ae5c_80927e60b8b1 (TCR_p1_tot) = 103.813 molecule/micrometer^2
mwf82d50de_ed5c_4905_ade8_bf5a2678bb43 (q_P_aPD1) = 8.8e-06 liter/second; mwa0e191fa_1801_4a7d_aa60_acec7cf1ccf5 (q_T_aPD1) = 8.52e-05 milliliter/second; mw08bb9073_970d_4c3d_ac24_5f9ad85cb1cd (q_LN_aPD1) = 3.25e-06 milliliter/second; mw950e91c5_b234_4965_97a0_63700699a259 (q_LD_aPD1) = 0.0015 1/minute; mwbc214e45_6a88_443c_a273_2117458eef1b (k_cl_aPD1) = 0.37 liter/day; mwbae93351_469c_4367_98b5_ca5b769fdefa (gamma_C_aPD1) = 0.61; mwa0f97f55_51c3_4c27_94bd_6340a81c781e (gamma_P_aPD1) = 0.0452; mw14d20201_b896_46c3_8af0_a6b9bdcb95f0 (gamma_T_aPD1) = 0.522; mw6d45d713_0c2d_4d5d_8120_40bead0547ea (gamma_LN_aPD1) = 0.2; mw9e5e55e2_9fa1_4cd5_94a3_952d08a8705d (q_P_aPDL1) = 5.56e-06 liter/second; mwd6cb26c3_54d3_4f11_a349_c575028c41a1 (q_T_aPDL1) = 8.52e-05 milliliter/second; mwf6948e9f_7e3d_40ec_8ab6_5c9bbafe62b9 (q_LN_aPDL1) = 3.25e-06 milliliter/second
mw15f52404_9bde_4329_b5c9_22a77504db66 (q_LD_aPDL1) = 0.0015 1/minute; mw8c20e523_516a_49d1_b968_d7f4feae352e (k_cl_aPDL1) = 0.33 liter/day; mw2389d4c0_28db_4854_a9f2_b715bb47cd85 (gamma_C_aPDL1) = 0.7; mw6005dc8a_96f1_445b_8f81_c13c7cef838c (gamma_P_aPDL1) = 0.057; mw9fe26a66_7d9b_4d0b_a9e1_a0f3a0a70412 (gamma_T_aPDL1) = 0.522; mw113945fb_afd9_4d2f_a524_05d52d225e25 (gamma_LN_aPDL1) = 0.2; mw535aaa47_b219_4d13_bcc7_46c54ca69eea (k_cln_aPDL1) = 5.6 nanomole/day; mwc628c956_4b6f_4694_b432_df23635b85cd (Kc_aPDL1) = 1.69 nanomole/liter; mw552f5b29_8451_4e12_a764_77ffcc1c251f (q_P_aCTLA4) = 5.331e-06 liter/second; mw4829081f_1143_4eae_a328_dee52a4a353b (q_T_aCTLA4) = 8.52e-05 milliliter/second; mwbba49e9b_2534_44ab_8d51_6d8d63bf5184 (q_LN_aCTLA4) = 3.25e-06 milliliter/second; mw1dea6bdc_3242_4e8b_9251_7ca63f245b35 (q_LD_aCTLA4) = 0.0015 1/minute
mw8b036627_280e_40d3_b7a3_0b291d1ee33b (k_cl_aCTLA4) = 0.3276 liter/day; mwa1491ec2_0cf3_40a9_ad91_b8b5aa85f779 (gamma_C_aCTLA4) = 0.794; mw9f5d2522_28bc_4631_b836_90aa05879d25 (gamma_P_aCTLA4) = 0.062; mw0a94e3c0_db2f_4363_afb4_bf9e33868cb9 (gamma_T_aCTLA4) = 0.522; mwf90489b8_278e_4084_8206_5dcdec4c7e72 (gamma_LN_aCTLA4) = 0.2; mwb438f411_db96_4ee3_bb98_8b90ec6904db (kon_PD1_PDL1) = 0.06 1/(micromolarity*nanometer*second); mwf992d5e2_1989_49fc_944a_52cc8ebf5cbb (k_out_PDL1) = 50000 molecule/day; mw48620263_f54c_4414_adb4_2ac50e0e53af (k_in_PDL1) = 1 1/day; mw16bcfc9b_aac5_4cb8_a902_714d80498de8 (r_PDL1_IFNg) = 6; mw0f8d95cb_6764_4451_92d5_835d2fbeed91 (kon_PD1_PDL2) = 0.08 1/(micromolarity*nanometer*second); mw8553ebbd_0093_46ac_806b_70e8ddc319d5 (kon_PD1_aPD1) = 670000 1/(molarity*second); mw625882e5_6cc5_4ed5_ab14_9280167293e6 (kon_PDL1_aPDL1) = 430000 1/(molarity*second)
mw9bf3cdab_bc2f_46bf_a744_da6e6f3ff67c (kon_CD28_CD80) = 0.133333 1/(micromolarity*nanometer*second); mw86d6bc48_1e82_4202_9dc7_daeb2de00370 (kon_CD28_CD86) = 0.466667 1/(micromolarity*nanometer*second); mwca312fd3_d8ba_4758_8e31_38db752910d7 (kon_CTLA4_CD80) = 0.333333 1/(micromolarity*nanometer*second); mw1092676c_0e38_4ec1_a66c_0671f5e2c329 (kon_CTLA4_CD86) = 0.666667 1/(micromolarity*nanometer*second); mw88afd67e_f430_4c4c_bec6_53458afdd629 (kon_CD80_PDL1) = 0.106667 1/(micromolarity*nanometer*second); mwdea633ac_727e_4453_87ab_6a355b15c80f (kon_CTLA4_aCTLA4) = 383000 1/(molarity*second); mwa64ccb50_c86e_492c_ae99_e77c2b657e1b (kon_CD80_CD80) = 0.000196667 1/(micromolarity*nanometer*second); mw3fef35da_9a23_46b6_8bb4_ae040ca857e2 (koff_PD1_PDL1) = 1.476 1/second; mw09a4260a_a6c3_4423_b291_bb75f5146a39 (koff_PD1_PDL2) = 0.552 1/second; mwaee72a90_408a_41e2_ab7f_051e8f560e7a (koff_PD1_aPD1) = 0.00268 1/second; mw212f9abf_90a1_4c57_8260_a104f95b1159 (koff_PDL1_aPDL1) = 0.000172 1/second; mw3443cae3_f215_4e9e_94c4_f06868bfe919 (koff_CD28_CD80) = 1.6 1/second
mw664726cf_2581_47ca_b2a6_c9b706f8865c (koff_CD28_CD86) = 28 1/second; mw08e8f9bb_5702_49f3_a3ac_0c34cc675106 (koff_CTLA4_CD80) = 0.42 1/second; mwad5c77d5_b4db_40f9_afda_17648eaad325 (koff_CTLA4_CD86) = 5.2 1/second; mwec734bd3_e9a5_4146_87ff_489639a8c1fb (koff_CD80_PDL1) = 6.016 1/second; mwab57e28f_f05f_4d6b_baa3_aac724ee62f6 (koff_CTLA4_aCTLA4) = 0.0069706 1/second; mwb7b6dffd_7e4a_4b79_bdcd_254a69d06ba5 (koff_CD80_CD80) = 0.01003 1/second; mw354a7867_ee50_4b26_84b5_9e96f0090ed7 (Chi_PD1_aPD1) = 33.3333 1/nanometer; mwcf774ecf_e582_4170_b4c0_523dfa1f551d (Chi_PDL1_aPDL1) = 33.3333 1/nanometer; mw03ffa7a7_caaa_4cc1_b0b7_c564b29f637a (Chi_CTLA4_aCTLA4) = 33.3333 1/nanometer; mwf825f327_3014_4625_b42a_54bee2170155 (PD1_50) = 6 molecule/micrometer^2; mw7d5957b2_ff31_408c_a27b_d8fa64216ac8 (n_PD1) = 2; mw78a45160_ece4_4320_b534_2dfef1d4ede4 (CD28_CD8X_50) = 200 molecule/micrometer^2
mwa96a0e7d_7466_4d4e_9c93_b6b0c0f79d84 (n_CD28_CD8X) = 2; mw50450b37_5e76_4963_a748_34ed5e0d412b (CD8_PD1_total) = 27900 molecule; mw3c291341_13d3_46cd_92fb_d0b0c9fcde07 (CD8_CD28_total) = 184000 molecule; mw09a8477e_e6bd_41b4_9e20_ae7d739980b7 (CD8_CTLA4_syn) = 8000 molecule; mwfc38a2a4_d38f_4a4a_80a4_bba592883f05 (CD8_PDL1_total) = 83700 molecule; mw9f1b3e13_4d41_48e7_ac0d_73179ab9c4c7 (C1_PDL1_base) = 4800 molecule; mwbd2bbe0a_1c8e_403f_bc64_48c89dc16368 (r_PDL2C1) = 0.07; mw5bc451c0_913b_4485_9ca5_383531b46f60 (C1_CD80_total) = 80000 molecule; mw41069123_34a3_4e94_9a8a_4cc9990a030f (C1_CD86_total) = 860000 molecule; mwc7f41c2a_3dea_4fca_af4c_8beafc3c98aa (APC_PDL1_base) = 80000 molecule; mw7492f690_49cd_4b46_b5b1_fd4d21ac7173 (r_PDL2APC) = 0.07; mw3024a073_424e_42a7_a2cf_aff942711eae (APC_CD80_total) = 80000 molecule
mw105eb53b_64df_4efb_959e_09e00318c687 (APC_CD86_total) = 860000 molecule; mw444c1b09_80ac_4269_ab06_bd1b8af61404 (k_Th_act) = 10 1/day; mw4864b5fb_5b02_4b20_b8cb_5d277c55a94d (k_Th_to_Treg) = 0.022 1/day; mw266cb997_d610_42fd_a618_296f54822003 (k_CD4_pro) = 1 1/day; mw682af6b9_cc89_4873_9573_dac39e8d97c9 (k_CD4_death) = 0.1 1/day; mwbb0d30c4_09ad_4886_bcd0_fa9a4b39f54c (K_C2_recruit) = 2.02e+07 cell^2; mw8917ab6e_e7bf_462b_bb89_4a7cb73c6f44 (k_Th_basal_exh) = 0.05 1/day; mwea6a90f3_1fa8_44c2_8f07_cdfc5024e159 (k_TGFb_Th_exh) = 0.3 1/day; mwa1b6b3f6_928b_4a74_9a53_32bd80d277e2 (k_Th_pro_tumor) = 0.15 1/day; mwa2f7ec8f_4532_4a75_9695_2315c0e0d5b3 (rho_Th_max) = 5e+06 cell/milliliter; mw8d0e54cf_e4df_456b_b112_819aa1ec4ad7 (alpha_Th_cap) = 5; mw8d31b6da_dca1_44dc_b325_1d3dc642e781 (k_IL2_deg) = 0.0907984 1/minute
mw051b4314_551d_4c82_bea2_950632bdc09c (k_IL2_sec) = 1e-11 nanomole/cell/hour; mw2a3d912b_775e_431b_bba5_1218b430ddab (k_IL2_cons) = 5e-11 nanomole/cell/hour; mwb4dde5ea_a479_48f6_856f_85179091edfa (IL2_50) = 0.32 nanomolarity; mwfdbdf91b_8c70_42f7_a604_b38fe7360c42 (IL2_50_Treg) = 0.01 nanomolarity; mw9ac919e3_8ac3_440c_b287_5b201fead129 (w_IL2_CD8) = 1; mwe4829a05_813b_4086_8862_7c776763b528 (w_IL2_Treg) = 1; mw958ed071_a86d_4e3b_9583_f3797ebbcefb (N_div_base) = 2; mw20ee33a3_4a3f_483f_9833_f50744788510 (N_div_costim) = 3; mw9408f20e_2d13_42c1_a03d_77a902d35b67 (N_IL2_CD8) = 11; mw50c9d352_3f50_4ba4_8309_e59868416e26 (N_IL2_CD4) = 8.5; mw49b99de1_86c9_4dae_840d_44c01dd40d8c (k_IFNg_Tsec) = 2e-13 nanomole/cell/day; mw06cf4697_bda9_4e77_89d1_fd0d9c8af9ab (k_IFNg_Thsec) = 40.1476 1/day
mwf4b88724_d2ea_4fd1_acd4_5a417bec6829 (k_IFNg_deg) = 7.68 1/day; mwaa762233_f1fb_4956_b061_0a625f492442 (IFNg_50_ind) = 2.96 picomolarity; mwf6bcd51c_828f_4b6b_b334_57342deec46f (k_TGFb_Tsec) = 1.2e-10 nanomole/cell/day; mw7de9d17a_f93d_4b8c_a5e6_109cd995b89c (k_TGFb_deg) = 14.3 1/day; mw098e3d7f_516f_4cf3_a4dc_ca2d2d6dbae6 (TGFb_baseline) = 0.016 nanomolarity; mwd283b943_e55e_485c_b184_bf414ce2258a (TGFb_50) = 0.07 nanomolarity; mwffbbb1a7_8947_451c_b1cd_e3dbf402ce8f (TGFb_50_Teff) = 0.14 nanomolarity; mwe524efa6_ed42_4de6_be48_d64ccb05b673 (TGFb_50_Th_exh) = 0.14 nanomolarity; mw7ad7a09a_e473_4437_b8bc_2c5d7fa9e152 (f_active_TGFb) = 0.1; mw7ab47c77_72fb_46d6_8375_4d2e6bb94c04 (k_Tfh_act) = 10 1/day; mwe6d95c02_7b34_46a9_a413_fcd6b8fb5e5d (k_nB_in) = 1e+06 cell/day; mwa707ad64_bac4_4814_ac5c_f3afd808ff52 (k_B_act) = 5 1/day
mweae694fd_8702_4624_b58f_3d89710d79be (n_B_clones) = 120; mwce0ee109_2a87_420a_b103_ef0c1b7c49fd (k_B_pro) = 1 1/day; mwe7c007ad_fc88_4372_ba01_05ee93dabc23 (k_B_death) = 0.1 1/day; mwc0fa65e2_bb92_4a47_95ae_42051495f1bb (k_B_to_plasma) = 0.5 1/day; mwefd2876d_d8ce_4225_8dba_bdccf954744c (k_plasma_death) = 0.1 1/day; mwaa5e2354_26e9_46fa_9874_8e2baba13fde (Tfh_50_B) = 100000 cell; mw94617514_142c_461d_be31_f85f04517998 (k_CCL2_sec) = 2e-10 nanomole/cell/day; mwf774ee1a_d9f2_4ec8_a0bb_c98cb03fe65b (k_CCL2_deg) = 0.06 1/hour; mwe77b8415_1004_4cbd_9482_0132505592fd (CCL2_50) = 0.23 nanomolarity; mw23d0642d_8171_4ba6_93c0_fa9f01b9712a (k_MDSC_rec) = 35000 cell/(milliliter*day); mw2868e788_42a9_4e0c_a5c0_1cf2d12e3bc4 (k_MDSC_death) = 0.07 1/day; mwfda29a2e_bba8_4ef9_9fd4_66a4cd95f369 (k_NO_deg) = 135 1/day
mw3083e53f_64ae_4a4f_ab21_cf87482e2ba7 (k_ArgI_deg) = 0.173 1/day; mw3f5d9097_7663_498d_bceb_a35b618e97b7 (k_NO_sec) = 4.8e-07 nanomole/cell/day; mwf3dd212a_3633_4d7c_ace8_0feadada5c81 (k_ArgI_sec) = 1.1e-10 nanomole/cell/day; mwa88a1db1_0dea_48ef_b542_12ba7aa74d37 (ArgI_50_Teff) = 50 nanomolarity; mweae60ed1_e619_4786_91b9_29d708080515 (NO_50_Teff) = 1500 nanomolarity; mw62fef084_37eb_4613_94b9_7cafb2f0fbd4 (ArgI_50_Treg) = 0.36 nanomolarity; mw98b6b194_f3e6_48e3_8855_1afeae5c66d0 (Vmcl) = 8070 microgram/hour; mw6d42a100_3dd4_4210_854b_41bfa365781c (Kcl) = 40.2 microgram/liter; mw7d65cf96_7687_45b2_8f5d_13daaf7999bb (Q2) = 41.6 liter/hour; mwcbcbed09_69a3_49b7_8b0d_ba657f0f6988 (Vmt) = 325000 microgram/hour; mw274c12ff_4327_4138_b3b1_2d6ff5ddfb51 (Kt) = 4260 microgram/liter; mw242d2ec1_532f_4911_a41f_0e5263b71fd1 (BSA) = 1.9 meter^2
mw09be103b_e9d0_46f1_a91c_787f544426c3 (r_nabp) = 1.5; mw79426b79_2c2b_43af_ac16_9ae358a9898c (k_C_nabp) = 0.06 1/hour; mwb9076895_4520_4bff_a92f_01ad8f2c8fe7 (IC50_nabp) = 92 nanomolarity; mw3e63f9b2_4463_4e41_9d7f_faff06537095 (MW_nabp) = 853.9 gram/mole; mweef02b24_9fd1_4248_8553_2209ea356a95 (Kc_nabp) = 8e+07 cell; mw0db19015_4935_4f0a_b223_01fb1bb35bea (r_resist) = 100; mw4d985f4c_a67c_4471_9da2_e6bca88b7633 (V_gem_1) = 15 liter; mw4b3c2390_ef38_45bd_9bcb_d4f61a44f492 (V_gem_2) = 15 liter; mwfba5a985_4d4b_4965_bd13_f56ed7350181 (Q_gem_2) = 42 liter/hour; mwe5e7b976_cb03_412f_9ba5_9e009d8d07d5 (CL_gem) = 162 liter/hour; mwd14c4c7d_66d7_41ce_abbf_512d1959ce5b (r_gem) = 1; mwb05fc1e3_3601_476f_953b_2840897f5a5d (IC50_gem) = 10 milligram/liter
mw675d32af_b85a_4dd1_8067_8c17f23b62cf (k_kill_gem) = 1 1/day; mw9d7b3ebd_45ba_4fd3_b7da_23b7cd0932f4 (Kc_gem) = 8e+07 cell; mw06456443_2a0f_44dc_a783_92b36e56e69c (V_fu5_1) = 30 liter; mw92580c5e_5f62_4da8_b1b4_98206dbf1034 (Vmax_fu5) = 1390 milligram/hour; mw9bf6ae5b_43a3_4399_9ddb_9d96d893be1a (Km_fu5) = 5.57 milligram/liter; mw4f45ba4d_a9d9_47c7_829b_7db9562fc78f (r_fu5) = 1; mw829b7056_421b_4767_b7db_b86bccb52191 (IC50_fu5) = 2 milligram/liter; mw1f52ff2b_d1f1_489c_bcf7_1010a9f745b9 (k_kill_fu5) = 1 1/day; mwdc2dc855_869c_49ae_a72b_004b7a340ff5 (Kc_fu5) = 8e+07 cell; mwf2802945_1b7c_4772_9d37_533fb5f9cc2a (V_oxa_1) = 30 liter; mw66fe8d63_175a_4672_a0fb_d2ee89867886 (V_oxa_2) = 435 liter; mwc411cc82_80be_4879_bbb4_3fdb0a492764 (Q_oxa_2) = 71 liter/hour
mwb62381ee_3ceb_4c0c_8dc8_f09dd34e536c (V_oxa_3) = 1183 liter; mwc6a6ad58_b924_4b67_8f6f_7cce71421627 (Q_oxa_3) = 5.3 liter/hour; mw45f6994d_6878_41ac_b609_71d3f44498d9 (CL_oxa) = 16 liter/hour; mwcf5a7e56_c160_4777_9b0d_a11c3ef0d98c (r_oxa) = 1; mw9919fb83_0f0d_4cfd_b5bb_a7f907d90b76 (IC50_oxa) = 1 milligram/liter; mw91c2135c_2a2c_43d0_ae65_39a42e6db0b1 (k_kill_oxa) = 1 1/day; mwf17cffb8_a10d_457e_bd80_0d32172eb972 (Kc_oxa) = 8e+07 cell; mw7549ea2c_94d3_4638_937c_368d6d50f7de (V_iri_1) = 40 liter; mweab33966_aeba_4b05_bfcf_20621adedb50 (V_iri_2) = 220 liter; mwfd575291_1cde_4794_9486_38d801cc1d49 (Q_iri_2) = 40 liter/hour; mw77ef5142_9194_4e9d_afb9_0e1fcc8fa234 (CL_iri) = 31.6 liter/hour; mwb04e2d44_83bb_4360_8a4a_ef3b42d58a20 (V_sn38_1) = 2880 liter
mwe51cd0d4_9392_470a_98f2_e579ff108c22 (CL_sn38) = 28.5 liter/hour; mw743aa1ac_187a_4240_84cc_7704ec69fdaa (Fm_iri) = 0.04; mw2d306d6b_121a_4391_a885_db2164e0443b (MWr_sn38) = 0.6688; mwfbd0ec02_05b8_4da7_a65f_190b1f9252f5 (r_iri) = 1; mwbef6cd63_dec1_411a_8eb7_b596b80ed8ee (IC50_iri) = 0.02 milligram/liter; mwb1ec607c_30ee_4835_9e1e_eb8d78862a0e (k_kill_iri) = 1 1/day; mw6f1a1e0e_ca2a_4558_aaa3_330acc6e6e47 (Kc_iri) = 8e+07 cell; mw28ecf480_e0e1_4cab_b671_457bb62a3b4c (k_Mac_rec) = 450000 cell/(milliliter*day); mwc2b03d7d_1f90_4dc1_af7d_ad8010defa76 (k_Mac_death) = 0.05 1/day; mwcfb9e3be_468f_4af4_8e2a_d11eab3c5061 (k_TGFb_Msec) = 2e-11 nanomole/cell/day; mw0f8fa658_4fba_4d2e_9647_d2493d26ffd5 (k_vas_Msec) = 0.05 picogram/cell/day; mw46042652_bee2_4b02_a1c9_4b6796e9272e (k_IL12_sec) = 8.5e-12 nanomole/cell/day
mw912d0634_1a58_4483_8b45_6bd9cdeeb274 (k_IL12_Msec) = 5e-13 nanomole/cell/day; mw07c6270a_fc22_4f35_ac22_2cd432ae2dc2 (k_IL12_deg) = 0.0231 1/hour; mw4065429e_d990_4053_aa32_5d1303591a57 (k_IL10_sec) = 3e-12 nanomole/cell/day; mwcf59c492_aabf_4554_8ec1_79a5648e17aa (k_IL10_deg) = 4 1/day; mwf885fdfa_59de_4a00_8621_7ea0e618264b (k_M2_pol) = 0.1 1/day; mw04c83a50_85d8_48c5_b9a0_080d1b3ba5f0 (k_M1_pol) = 0.045 1/day; mwc2c8c53f_bbdb_4f40_8252_04d1a65d0f87 (IL10_50) = 8 picomolarity; mw130dcd5e_f638_47b6_ae7f_022fc78df60f (IL12_50) = 15 picomolarity; mw98044196_bd98_4425_8ef2_5842df842f54 (k_IFNg_response) = 0.2 1/picomolarity; mw24e8974e_6297_46e3_9b1c_b756318b5715 (k_M1_phago) = 0.33 1/day; mw926a9475_cfe1_48c9_ac4b_6158c37ea66a (vol_Mcell) = 4849.05 micrometer^3/cell; mwb55552a2_089c_4657_8391_ecb05a0e8948 (kon_CD47_SIRPa) = 0.0625 1/(micromolarity*minute*nanometer)
mw58788fab_94ff_4d0f_9020_32886f410c1b (koff_CD47_SIRPa) = 0.3 1/minute; mw6e6b0c5a_bf50_4c83_a274_beba1de3bc5f (SIRPa_50) = 37 molecule/micrometer^2; mwdc3ca791_8337_4fe6_a784_f83c35f781ef (n_SIRPa) = 2; mwd2195196_e0b8_4652_bb0d_760ce86b4e17 (C_CD47) = 400 molecule/micrometer^2; mw68e66408_352a_403b_90a9_8b1aa80eab47 (M_PD1_total) = 12500 molecule; mwc8adce11_7b0f_4b38_9f73_1a49a1e8d8c2 (M_SIRPa) = 100 molecule/micrometer^2; mwa1974f46_2cc1_4d0d_85ed_a7424a23b28e (A_Mcell) = 1385.44 micrometer^2; mwd4194fdb_4839_4647_8fed_f3ba8d33ad5b (IL10_50_phago) = 270 picomolarity; mwbf5e0172_58f7_4450_b3df_5f72075645e1 (K_M1_phago) = 2; mw7939c2a1_2d3d_4376_a2c8_c7ee4bd49960 (k_CAF_encounter) = 1e+06 cell/(milliliter*day); mw3b335996_41e4_4e99_81a3_58b9486d2341 (k_CAF_const) = 2e+06 cell/milliliter; mw6106f5cb_ee98_4abb_b16d_8c197e312129 (k_PSC_to_myCAF) = 0.2 1/day
mw2354e3bf_3362_425a_8b5c_47c8bae2b759 (k_PSC_to_iCAF) = 0.2 1/day; mw2d01b344_1e87_4182_8d0d_074fbabf0cb4 (k_PSC_to_apCAF) = 0.05 1/day; mwb11e00e2_05d5_4427_a4ba_0613a534019f (k_iCAF_to_myCAF) = 0.1 1/day; mw1049eed4_47de_4383_a92f_0dc193df0606 (k_myCAF_to_iCAF) = 0.05 1/day; mwbc63fd23_fe87_4efd_b32e_d010d9f99af3 (k_myCAF_prolif) = 0.15 1/day; mw04ccf632_a248_4e4c_8bd7_abc2bb78299a (k_iCAF_prolif) = 0.1 1/day; mw0c43f087_66f1_4b14_ab51_7006074cfa78 (k_apCAF_prolif) = 0.05 1/day; mw4a1ea009_5264_49ec_9aae_18b0fea13934 (f_stroma_max) = 2.43; mw71c4cfc4_f47c_4a98_82ba_3807779abb5f (f_apCAF_of_total) = 0.1; mwbe92b83f_d3b6_4a03_98c9_c7c989a5c3b8 (f_iCAF_of_non_apCAF) = 0.222; mw0c781d5f_a662_475b_a88d_0142071c0982 (k_col_myCAF_sec) = 5e-08 milligram/(cell*day); mwb34cd48e_4ffc_4be0_bbba_6cf6e946977a (f_col_basal) = 0.15
mwfe5b6ca0_cffa_4435_8de7_641eb61ea7ac (TGFb_50_CAF_act) = 0.07 nanomolarity; mwaa985a7b_ec1d_40b9_974c_e8409d330f8e (TGFb_50_col_sec) = 0.07 nanomolarity; mw4d21c431_e7f4_470a_b605_509b6a0cbb21 (k_col_deg) = 0.007 1/day; mw5380c87e_69ae_4465_8670_e3c99dafb88f (k_MMP_M2) = 1e-08 milliliter/(cell*day); mw74b87996_92c9_4296_9fd6_ccf58c09d3a7 (phi_cross_50) = 0.03; mwe29442b3_cef6_4bed_9198_b05caed57244 (rho_collagen) = 0.103 gram/milliliter; mw89899a2e_7d0f_480e_b16c_788e5c971c04 (k_qpsc_death) = 0.005 1/day; mwa4493737_de0a_4b98_993a_bf9522893c48 (k_iCAF_death) = 0.05 1/day; mw66e1c7f1_5913_4a54_8a6f_e75f4700e167 (k_myCAF_death) = 0.015 1/day; mw3f4b11dd_7947_4e2e_a9ca_5b990a6bb8b5 (k_apCAF_death) = 0.03 1/day; mw8b9e4d3c_491f_4a8e_9c09_82d2ed68c2b0 (d_pore_ref) = 3.5 micrometer; mwc9453eb2_46dc_4019_8b43_48327871f607 (phi_col_ref) = 0.046
mwf33db786_f4df_41bb_9ded_b8f93d4478ea (d_crit_T) = 2.3 micrometer; mw7d6fe361_9ee7_4ad0_b395_4d61f6fe9b44 (d_crit_APC) = 2.1 micrometer; mw09946d4d_0a1c_47a8_9e5a_2971ba52d4bb (n_pore) = 4; mw49e0cdc0_06cd_44a2_9d53_90004714786f (E_ref) = 1; mw828055ec_19b0_4730_afc7_c8c2d92167e0 (n_stiff) = 1.8; mw2a47e856_fbfd_4381_b059_fc9cdfe61446 (E_50_Texh) = 4; mw431c68e8_208c_40ec_9fc9_a2917e4e942a (n_Texh) = 1; mw8e8eb2d1_1cc0_4d6b_9cdb_f228ca90963c (E_50_fib) = 5; mw36f8f771_dbc5_4a46_bf92_c4408f8c301a (n_fib) = 1; mwc547081a_992a_4f58_a338_9a357b41f79d (phi_col_50_Kmax) = 2; mw356f645d_bf20_4495_8a3b_78bf87bc6c9d (K_stiff_niche) = 100000 cell; mwbef70d2e_7fb3_4833_aee1_755c758adfb7 (k_stroma_support) = 1.05
mwd1bb0264_ad35_451e_a4b8_384be63f3b97 (vol_qPSCcell) = 1500 micrometer^3/cell; mwfe1b3ad1_e434_4882_b158_a79a89900d23 (vol_iCAFcell) = 2000 micrometer^3/cell; mwa72eebe3_842c_467c_b3fb_2fa620622a5e (vol_myCAFcell) = 3500 micrometer^3/cell; mw3653bf8b_e54a_4c76_8229_5b2a7ea61a81 (vol_apCAFcell) = 2500 micrometer^3/cell; mw5047d970_dedb_43cb_b0c8_0584b0401011 (k_CXCL12_sec_iCAF) = 1e-10 nanomolarity*liter/(cell*day); mwfbcfa649_475b_4340_ba6a_c16171794824 (k_CXCL12_deg) = 2 1/day; mwb5160e60_e6ae_4da6_91f4_9d9e01941110 (CXCL12_50_Texcl) = 2 nanomolarity; mwb148e904_cf72_4d10_bd6a_23b28a9bf26a (k_IL6_sec_iCAF) = 2e-11 nanomolarity*liter/(cell*day); mwd3672ec3_7da7_48f5_97d2_5182a317ed43 (k_IL6_deg) = 16 1/day; mw2a6ddc65_440b_40b2_8797_a633265fa840 (IL6_50_MDSC) = 0.015 nanomolarity; mw6b6cf253_4da4_48b6_a4dd_c3bd5044e111 (IL6_50_M2) = 0.015 nanomolarity; mw6eded3ae_5f7c_4658_bc72_8e9f39d1b071 (IL6_50_iCAF) = 0.015 nanomolarity
mwd9d95ff3_5486_424f_a92a_ef02cad281a3 (f_IL6_iCAF) = 3; mw2d5e3328_525a_4188_ae6a_77aa30e9cb64 (k_IL1_sec) = 1e-12 nanomole/(cell*day); mw95e86da2_5795_44f0_89ac_bf223ab966aa (k_IL1_deg) = 6.93 1/day; mw5d86708c_0dac_4724_8596_c4f06408c483 (IL1_50) = 0.01 nanomolarity; mwbfc1aacf_6803_4558_97f9_00c30a06cf5f (n_IL1) = 1; mw560a5824_8aa7_49bc_95ce_26c9ec4120d4 (TGFb_50_IL1R1) = 0.07 nanomolarity; mwb3ae805e_5e15_43fd_88a2_eae69e73f8d8 (Emax_IL1R1) = 5; mw7a0575ca_d56b_4bb0_bb61_fc3143edd177 (k_vas_myCAF_sec) = 0.002 picogram/(cell*day); mw37d62730_16fb_48f3_a91a_9c56d6b92d17 (k_P1_up_apCAF) = 1.44 1/(cell*day); mw13cd8bb5_f153_4b6e_9c04_490d30529059 (k_apCAF_Treg) = 0.03 1/day; mw21297bc7_f0b9_4811_a529_4f872dad8d4b (K_apCAF_Treg) = 1e+08 cell; mw5b336eb9_0fc4_4424_983c_fcf210d0bd2e (P1_50_apCAF) = 1e-09 molarity
mwff8561b5_9a7e_4260_9f10_f3df7865f28d (k_TGFb_sec_myCAF) = 2e-10 nanomolarity*liter/(cell*day); mw50575317_014c_49bf_8855_ae11d4b34f29 (k_CXCL12_sec_cancer) = 5e-11 nanomolarity*liter/(cell*day); mwcf3fdff4_d4e3_4512_abef_ef7f9d8d5963 (k_CCL5_sec_iCAF) = 3e-11 nanomole/cell/day; mw4732e194_25c2_4b87_be70_1ecd8e135aa3 (k_GVAX_clearance) = 0.1 1/day; mw542e79da_f0c7_44ac_8695_0ea2ee86188c (V_ID_volume) = 0.0001 liter; mw29a5ed95_0b09_44f6_9cac_ce3267eb0121 (k_GMCSF_prod) = 1e-08 nanomolarity/cell/day; mw10d662af_339c_4f1b_b450_8427546f6ad5 (k_GMCSF_deg) = 5 1/day; mw3608d36c_dc60_4bb2_96d5_2dcf688be387 (k_APC_recruit_ID) = 100000 cell/day; mw7ee0adcb_2734_4aa4_8f24_6782ca8444fc (EC50_GMCSF) = 0.00294005 nanomolarity; mwa70e245d_fd3a_40ea_a2fa_6989d3c07740 (k_APC_mature_ID) = 2.72806 1/day; mwc5d7f7dd_9499_464c_864e_c9485f6e8d44 (k_APC_mig_ID_LN) = 0.7 1/day; mw2a6abe34_a89f_4f4e_b64a_59baa0891db6 (k_APC_death_ID) = 0.1 1/day
mw77137f67_b73e_4f82_a69d_4cad7b84ea71 (sigma_P1_per_mAPC) = 1e-09 nanomole/cell; mwfe541e43_61f5_4902_98d9_64985c091937 (EC50_P1_mature) = 0.1 nanomolarity; mw9ab3d1df_8790_4acd_a372_aa3d38a7b22a (K_APC_ID) = 1e+06 cell; mw1623031a_cdec_490f_b712_dd53028f4a76 (k_APC_recruit0) = 100 cell/day; mw2e066e44_49fa_498b_8179_dcba857112e9 (k_mAPC_death_ID) = 0.7 1/day; mwd91c6397_c218_47b1_9d53_ec47d3a27187 (y_Ag_per_cell) = 1e-09 nanomole/cell; mw9065e9df_cc0c_48a7_a4dd_7f5b9fd45bbc (k_P1_deg_ID) = 10 1/day; mwa0b9b190_4888_424f_b0f0_04c188fc740d (K_APC_mig) = 100000 cell; mwd4ff42b4_34aa_4fd3_af75_799ee53de64d (k_cDC1_Ag_transfer) = 1e-07 1/(cell*day); mwfcc1fbcd_8c96_482f_8220_f62a360089f1 (k_Cy_clear) = 2.5 1/day; mw08e7d963_3804_4bd8_87e0_814c4e6cf5c3 (k_Cy_Treg_deplete) = 0.15 1/day; mwa7fb4f63_2769_4fd9_b5fa_aa3a8277a459 (Cy_50_Treg) = 50 milligram
mwf3eddc75_6876_45a6_a0e6_1cc4aa972ab3 (k_resist) = 0.0001 1/day; mw6dfdb045_88fc_4f29_a3bc_28f9914fb0f5 (k_ca199_sec) = 0.001 picogram/cell/day; mw22932c3a_a9fc_4615_b742_ee604039ce76 (k_ca199_shed) = 0.001 picogram/cell/day; mwc3c883fa_f70d_4135_8523_7e4ebe1595aa (k_ca199_clear) = 0.5 1/day; mw7f50e6ed_5bfc_46ec_a5e2_0c40683d8626 (k_sec_suppress) = 5; mw80795b53_ecc5_425e_b95c_7a506f6049dd (f_ca199_C2) = 10

Initial assignments
- mw9ac9db66_cd5b_46ed_bdb0_1f00dd689c7a = mw50450b37_5e76_4963_a748_34ed5e0d412b / mw7892af8c_9e58_470c_ba78_d7fa86ff0dc7
- mw33dce2b1_47c5_4799_b51b_832da60e80e9 = mw3c291341_13d3_46cd_92fb_d0b0c9fcde07 / mw7892af8c_9e58_470c_ba78_d7fa86ff0dc7
- mwdec60634_eb88_4be5_8f9b_d3ce53f11577 = mw09a8477e_e6bd_41b4_9e20_ae7d739980b7 / mw7892af8c_9e58_470c_ba78_d7fa86ff0dc7
- mw0df360b6_9ac6_4a08_8ca6_8621a390e574 = mwfc38a2a4_d38f_4a4a_80a4_bba592883f05 / mw7892af8c_9e58_470c_ba78_d7fa86ff0dc7
- mw8d43959d_9ae5_4052_8a1a_2a02fa59f982 = mw9f1b3e13_4d41_48e7_ac0d_73179ab9c4c7 / mwdae4b078_3940_4ae3_90ee_d2e8da02e2e5
- mwbc3b4944_0b10_4eda_8a60_f1e90ff8fd0b = mw9f1b3e13_4d41_48e7_ac0d_73179ab9c4c7 * mwbd2bbe0a_1c8e_403f_bc64_48c89dc16368 / mwdae4b078_3940_4ae3_90ee_d2e8da02e2e5
- mwa051dfa9_7b5d_4955_b0a9_838e930d6b1a = mw5bc451c0_913b_4485_9ca5_383531b46f60 / mwdae4b078_3940_4ae3_90ee_d2e8da02e2e5
- mw092e5c07_8244_4d64_843f_143851d45537 = mw41069123_34a3_4e94_9a8a_4cc9990a030f / mwdae4b078_3940_4ae3_90ee_d2e8da02e2e5
- mwa4deb752_2788_4b86_805b_00cc708d63c9 = mw50450b37_5e76_4963_a748_34ed5e0d412b / mw7892af8c_9e58_470c_ba78_d7fa86ff0dc7
- mw1bd5e053_05bd_4e11_8fe5_0f6ff441b9a2 = mw3c291341_13d3_46cd_92fb_d0b0c9fcde07 / mw7892af8c_9e58_470c_ba78_d7fa86ff0dc7
- mw9ae569ae_3b33_45b6_9a50_834d8f3f5aac = mw09a8477e_e6bd_41b4_9e20_ae7d739980b7 / mw7892af8c_9e58_470c_ba78_d7fa86ff0dc7
- mw6b8971d6_df2b_41a9_9ee8_5b86bc244912 = mwfc38a2a4_d38f_4a4a_80a4_bba592883f05 / mw7892af8c_9e58_470c_ba78_d7fa86ff0dc7
- mw4cc2b9fa_881b_46df_8eeb_438cbb923440 = mwc7f41c2a_3dea_4fca_af4c_8beafc3c98aa / mwbb4db434_f442_4262_8ca1_0bf6e56d26ec
- mw7fa118bb_a27b_4db5_9321_c9d34f074098 = mwc7f41c2a_3dea_4fca_af4c_8beafc3c98aa * mw7492f690_49cd_4b46_b5b1_fd4d21ac7173 / mwbb4db434_f442_4262_8ca1_0bf6e56d26ec
- mwb4781315_e1db_4fc6_973a_26d8396b6ece = mw3024a073_424e_42a7_a2cf_aff942711eae / mwbb4db434_f442_4262_8ca1_0bf6e56d26ec
- mwce1243eb_d1f1_4cb4_bdbb_ea50c391bd30 = mw105eb53b_64df_4efb_959e_09e00318c687 / mwbb4db434_f442_4262_8ca1_0bf6e56d26ec
- mw075587e3_0170_4a29_8c44_a4d0bba23036 = mw68e66408_352a_403b_90a9_8b1aa80eab47 / mwa1974f46_2cc1_4d0d_85ed_a7424a23b28e
- mw1b5c7c45_d85a_4102_886c_6f2f44740a5e = mwc8adce11_7b0f_4b38_9f73_1a49a1e8d8c2
- mw70ce5572_9183_4fa5_80a8_cc123edb9e41 = mw5bc451c0_913b_4485_9ca5_383531b46f60 / mwdae4b078_3940_4ae3_90ee_d2e8da02e2e5
- mw53140a32_f3c1_40f7_b6c5_4d29141627f4 = mw9f1b3e13_4d41_48e7_ac0d_73179ab9c4c7 / mwdae4b078_3940_4ae3_90ee_d2e8da02e2e5
- mw91107b21_a916_423b_88dd_6fdec132685f = mw9f1b3e13_4d41_48e7_ac0d_73179ab9c4c7 * mwbd2bbe0a_1c8e_403f_bc64_48c89dc16368 / mwdae4b078_3940_4ae3_90ee_d2e8da02e2e5
- mwadf0721c_e995_4629_98b5_a07565b1f02b = mwd2195196_e0b8_4652_bb0d_760ce86b4e17

Events
- Event_1: when mwd1549caa_70e1_4889_b902_26e880d64e4c < 0.5 * mw0ebcbcfd_1ae1_4b65_978f_4079890aa5d9, set mw00904330_30e4_41ac_be07_46b853ce6b06 = 0.01 * mw0ebcbcfd_1ae1_4b65_978f_4079890aa5d9
- Event_2: when mwd7b3f48c_b5ce_4201_bf18_87b588f9c924 < 0.5 * mw0ebcbcfd_1ae1_4b65_978f_4079890aa5d9, set mwd7b3f48c_b5ce_4201_bf18_87b588f9c924 = 0.01 * mw0ebcbcfd_1ae1_4b65_978f_4079890aa5d9
- Event_3: when mwe243ce15_95b9_40f2_8f29_3135d95a73fe < 0.5 * mw0ebcbcfd_1ae1_4b65_978f_4079890aa5d9, set mwe243ce15_95b9_40f2_8f29_3135d95a73fe = 0.01 * mw0ebcbcfd_1ae1_4b65_978f_4079890aa5d9